Organism: Homo sapiens
Source: CORUM
Cell line: HUVECs
Purification: anti bait coimmunoprecipitation
Reference: PMID 10022831

Subunits (4):
- ITGA5 (integrin subunit alpha 5): Integrin alpha-5
- ITGB3 (integrin subunit beta 3): Integrin beta-3
- KDR (kinase insert domain receptor): Vascular endothelial growth factor receptor 2
- VEGFA (vascular endothelial growth factor A): Vascular endothelial growth factor A, long form

Complex: ITGA5-ITGB3-KDR-VEGF165 complex
VEGFR2 (KDR) stimulation by its ligand VEGF165 (VEGF-A165) induces the formation of a complex with integrin beta-3 and complex formation is required for the full activation of VEGFR2 (KDR). A monoclonal Ab directed against integrin beta-3 (BV4) which does not inhibit cell adhesion, reduced the mitogenic and the motogenic effects of the VEGF165-KDR complex, suggesting that the integrin beta-3 subunit is directly involved in VEGFR-2 activation (PMID: 10022831). The association of VEGFR2 (KDR) with integrin-alpha5/beta3 ( ITGA5-ITGB3) not only activates VEGFR2 (KDR) but also promotes the reciprocal activation of ITGA5-ITGB3 (PMID: 19267251).
Synonyms: ITGA5-ITGB3-VEGFR2-VEGF-A165 complex
Functions: cell surface receptor protein tyrosine kinase signaling pathway; regulation of integrin activation; cellular response to vascular endothelial growth factor stimulus; vascular endothelial growth factor signaling pathway; regulation of angiogenesis; vascular endothelial growth factor receptor signaling pathway
